N-terminal N,N,N-trimethyl-glycyl-L-lysyl-L-glutamyl-[protein] (cpd42838) in ModelSEED biochemistry

Formed in:
- 3 S-Adenosyl-L-methionine + N-terminal glycyl-L-lysyl-L-glutamyl-[protein] <=> 3 S-Adenosyl-homocysteine + 3 H+ + N-terminal N,N,N-trimethyl-glycyl-L-lysyl-L-glutamyl-[protein] (rxn54468)
- S-Adenosyl-L-methionine + N-terminal N,N-dimethyl-glycyl-L-lysyl-L-glutamyl-[protein] <=> S-Adenosyl-homocysteine + H+ + N-terminal N,N,N-trimethyl-glycyl-L-lysyl-L-glutamyl-[protein] (rxn54471)